MNXR145808: poly(ribonucleotide):poly(ribonucleotide) ligase (AMP-forming)

Reaction: diphosphate (MNXM11) + AMP (MNXM728294) = ATP (MNXM3)
Not balanced or not checked.
Compounds:
- diphosphate (MNXM11; chebi:33019), HO7P2, charge -3, SMILES [H]OP(=O)([O-])OP(=O)([O-])[O-]
- AMP (MNXM728294; chebi:456215), C10H12N5O7P, charge -2, SMILES NC1=NC=NC2=C1N=CN2[C@@H]1O[C@H](COP(=O)([O-])[O-])[C@@H](O)[C@H]1O
- ATP (MNXM3; chebi:30616), C10H12N5O13P3, charge -4, SMILES NC1=NC=NC2=C1N=CN2[C@@H]1O[C@H](COP(=O)([O-])OP(=O)([O-])OP(=O)([O-])[O-])[C@@H](O)[C@H]1O
EC numbers: 6.5.1.1 (DNA ligase (ATP)); 6.5.1.3 (RNA ligase (ATP))

The same reaction in each source database:
- ModelSEED rxn05822 (poly(ribonucleotide):poly(ribonucleotide) ligase (AMP-forming); (Deoxyribonucleotide)n:(Deoxyribonucleotide)m ligase (AMP-forming); R07640): ATP = PPi + AMP
